A KEGG ortholog group

## Reactions catalysed
* Alkanesulfonate + Reduced FMN + Oxygen <=> Aldehyde + FMN + Sulfite + H2O (R07210)
* Methanesulfonic acid + Reduced FMN + Oxygen <=> FMN + Sulfite + H2O + Formaldehyde (R10206)

## Pathways
* Sulfur metabolism (map00920)
* Metabolic pathways (map01100)
* Microbial metabolism in diverse environments (map01120)

## Functional classification
* Enzymes > 1. Oxidoreductases > 1.14  Acting on paired donors, with incorporation or reduction of molecular oxygen > 1.14.14  With reduced flavin or flavoprotein as one donor, and incorporation of one atom of oxygen into the other donor > 1.14.14.5  this ortholog
* Enzymes > 1. Oxidoreductases > 1.14  Acting on paired donors, with incorporation or reduction of molecular oxygen > 1.14.14  With reduced flavin or flavoprotein as one donor, and incorporation of one atom of oxygen into the other donor > 1.14.14.34  methanesulfonate monooxygenase (FMNH2)

Name of this ortholog: alkanesulfonate monooxygenase
KEGG ortholog K04091
Symbol: ssuD, msuD
EC: 1.14.14.5, 1.14.14.34

## Genes in model organisms
* Escherichia coli K-12 MG1655: ssuD
* Bacillus subtilis subsp. subtilis 168: ssuD
* Pseudomonas aeruginosa PAO1: msuD, PA2598, PA2600, PA3444

## Cross-references
* COG: COG2141
* GO: 0008726

## References
* Eichhorn E et al. Characterization of a two-component alkanesulfonate monooxygenase from Escherichia coli. J Biol Chem 274:26639-46 (1999) doi:10.1074/jbc.274.38.26639
* Kertesz MA et al. A novel reduced flavin mononucleotide-dependent methanesulfonate sulfonatase encoded by the sulfur-regulated msu operon of Pseudomonas aeruginosa. J Bacteriol 181:1464-73 (1999) PMID:10049377 [EC:1.14.14.34]
